Pentose phosphate pathway in Bordetella avium (strain 197N)

Class: Carbohydrate degradation

Sub-pathway: D-ribose 5-phosphate from D-ribulose 5-phosphate (non-oxidative stage)
Step 1 of 1: Ribose-5-phosphate isomerase A, gene rpiA (BAV2246), UniProt Q2KYQ1, EC 5.3.1.6
  aldehydo-D-ribose 5-phosphate = D-ribulose 5-phosphate [RHEA:14657]
  Evidence for the pathway: by sequence model

Sub-pathway: D-glyceraldehyde 3-phosphate and beta-D-fructose 6-phosphate from D-ribose 5-phosphate and D-xylulose 5-phosphate (non-oxidative stage)
Step 2 of 3: Transaldolase, gene tal (BAV0920), UniProt Q2KVT3, EC 2.2.1.2
  D-sedoheptulose 7-phosphate + D-glyceraldehyde 3-phosphate = D-erythrose 4-phosphate + beta-D-fructose 6-phosphate [RHEA:17053]
  Location: Cytoplasm
  Evidence for the pathway: by sequence model
